ClmM1, S-methyltransferase (MITE MITE0000074; uniprot UPI000249FC52, genpept CCC55912.1)

Organism: Streptomyces sp. CS40
Cluster: collismycin A (MIBiG BGC0000973)
Cofactors: SAM

Reaction 1: methylation
  CC(C)CC(C(=O)O)n1sc2c(O)cc(-c3ccccn3)nc2c1=O => CSc1c(O)cc(-c2ccccn2)nc1C(=O)NC(CC(C)C)C(=O)O [intermediate]
  reaction SMARTS: [#6:1]-[#6:2](-[#6:4]-[#6:5](-[#7:9]1:[#6:24](=[#8:25]):[#6:23]2:[#6:11](:[#6:12](:[#6:14]:[#6:15](:[#7:22]:2)-[#6:16]2:[#7:21]:[#6:20]:[#6:19]:[#6:18]:[#6:17]:2)-[#8:13]):[#16:10]:1)-[#6:6](-[#8:8])=[#8:7])-[#6:3]>>[#6]-[#16:10]-[#6:11]1:[#6:23](-[#6:24](-[#7:9]-[#6:5](-[#6:6](-[#8:8])=[#8:7])-[#6:4]-[#6:2](-[#6:3])-[#6:1])=[#8:25]):[#7:22]:[#6:15](-[#6:16]2:[#7:21]:[#6:20]:[#6:19]:[#6:18]:[#6:17]:2):[#6:14]:[#6:12]:1-[#8:13]
  evidence: Knock-out studies; doi:10.1016/j.chembiol.2012.01.014

References: doi:10.1016/j.chembiol.2012.01.014